Regulator: NCAPD2 (non-SMC condensin I complex subunit D2)
Species: Homo sapiens
Database: CollecTRI2
Regulator class: candidate transcription cofactor
Content: signed links from curated resources and from text mining of abstracts (ExTRI2); counts in brackets are statements of an increase or a decrease

Activated targets (3):
- HSPA1A (heat shock protein family A (Hsp70) member 1A): ExTRI2; PMID 11703612
- HSPB2 (heat shock protein family B (small) member 2): ExTRI2; PMID 11703612
- CDK1 (cyclin dependent kinase 1): ExTRI2; PMID 35348268

Repressed targets (1):
- IL1B (interleukin 1 beta): ExTRI2; PMID 31885422

Targets with no sign in the literature, given a positive sign by the database's default rules (3):
- HSP90AA1 (heat shock protein 90 alpha family class A member 1): ExTRI2; PMID 11703612
- IL6 (interleukin 6): ExTRI2; PMID 8731113
- E2F1 (E2F transcription factor 1): ExTRI2; PMID 35348268
